# Irs1
Organism: Mus musculus
Protein name: Insulin receptor substrate 1

Ligands in cell-cell communication lists:
1. Hdgfl3 (Hepatoma-derived growth factor-related protein 3): listed by Yuzwa 2016